Curated chemical-gene interactions, Comparative Toxicogenomics Database
Organism: Mus musculus

The compound results in decreased expression of protein:
- Il4 (PMID 19672097)

Compound: 4-(4-(bis(4-fluorophenyl)methyl)piperazin-1-ylbut-2-enyloxy)acetic acid (MeSH C528564)
